Dimethylallyl diphosphate biosynthesis in Mycobacterium ulcerans (strain Agy99)

Class: Isoprenoid biosynthesis

Sub-pathway: dimethylallyl diphosphate from (2E)-4-hydroxy-3-methylbutenyl diphosphate
Step 1 of 1: 4-hydroxy-3-methylbut-2-enyl diphosphate reductase, gene ispH (MUL_0168), UniProt A0PKQ3, EC 1.17.7.4
  isopentenyl diphosphate + 2 oxidized [2Fe-2S]-[ferredoxin] + H2O = (2E)-4-hydroxy-3-methylbut-2-enyl diphosphate + 2 reduced [2Fe-2S]-[ferredoxin] + 2 H(+) [RHEA:24488]
  dimethylallyl diphosphate + 2 oxidized [2Fe-2S]-[ferredoxin] + H2O = (2E)-4-hydroxy-3-methylbut-2-enyl diphosphate + 2 reduced [2Fe-2S]-[ferredoxin] + 2 H(+) [RHEA:24825]
  Cofactors: [4Fe-4S] cluster
  Function: Catalyzes the conversion of 1-hydroxy-2-methyl-2-(E)-butenyl 4-diphosphate (HMBPP) into a mixture of isopentenyl diphosphate (IPP) and dimethylallyl diphosphate (DMAPP). Acts in the terminal step of the DOXP/MEP pathway for isoprenoid precursor biosynthesis.
  Evidence for the pathway: by sequence model
